Sodium/proton exchanger complex, NHE2-CHP2 variant
Organism: Homo sapiens
Complex Portal accession: CPX-26470
Assembly: Heterotetramer

Electroneutral ATP-dependent, secondary active transporter present in the basolateral plasma membrane of polarized epithelia where it mediates the exchange of extracellular Na+ for intracellular H+ .thus maintaining a neutral intracellular pH and cell volume.

Properties: The SLC9A2 molecules form a symmetrical dimer, linking via a region of their transmembrane domains. The two CHP2 molecules reside at opposite ends of the SCL9A2 dimer. When transitioning between on outward and inward state, the SLC9A2 dimerization domain remains fixed in position while the core domain undergoes up and down movement across the membrane.

Gene Ontology: basolateral plasma membrane (GO:0016323); cation-transporting ATPase complex (GO:0090533); sodium:proton antiporter activity (GO:0015385); intracellular sodium ion homeostasis (GO:0006883); regulation of intracellular pH (GO:0051453)

Components:
1. CHP2 (Calcineurin B homologous protein 2, UniProt O43745), 2 copies
2. SLC9A2 (Sodium/hydrogen exchanger 2, UniProt Q9UBY0), 2 copies

Rhea reactions: RHEA:29419
Evidence: biological system reconstruction evidence based on paralogy evidence used in manual assertion (ECO:0005546)
References: PMID 17050540, PMID 34108458